Complex: MBD1-MCAF complex
Species: Homo sapiens
Database: CORUM
Description: MBD1 directly prevents transcription from methylated promoters in a histone deacetylation-independent manner, through interacting with MCAF. MBD1 competes with Sp1 for binding to MCAF. MBD1-MCAF complex blocks transcription through affecting Sp1 on methylated promoter regions.
Functions: nucleus; DNA topological change; negative regulation of DNA-templated transcription; chromosome organization
Purification: anti bait coimmunoprecipitation; pull down
Reference: PMID 12665582

Subunits (2):
- MBD1 (methyl-CpG binding domain protein 1): Methyl-CpG-binding domain protein 1
- ATF7IP (activating transcription factor 7 interacting protein): Activating transcription factor 7-interacting protein 1
